RHEA:79363: 5-methyltetrahydrosarcinapterin + coenzyme M + 2 Na(+)(in) = 5,6,7,8-tetrahydrosarcinapterin + methyl-coenzyme M + 2 Na(+)(out)

Left side:
- 5-methyltetrahydrosarcinapterin [5-methyltetrahydrosarcinapterin(4−)]: CHEBI:64267; formula C36H50N7O19P, charge -4; SMILES C[C@@H]1Nc2nc(N)[nH]c(=O)c2N(C)[C@H]1[C@@H](C)Nc1ccc(C[C@H](O)[C@H](O)[C@H](O)CO[C@H]2O[C@H](COP(=O)([O-])O[C@@H](CCC(=O)[O-])C(=O)N[C@@H](CCC(=O)[O-])C(=O)[O-])[C@@H](O)[C@H]2O)cc1
- coenzyme M [coenzyme M(1−)]: CHEBI:58319; formula C2H5O3S2, charge -1; SMILES O=S(=O)([O-])CCS
- 2 x Na(+) [sodium(1+)] (inside): CHEBI:29101; formula Na, charge 1; SMILES [Na+]
Right side:
- 5,6,7,8-tetrahydrosarcinapterin [5,6,7,8-tetrahydrosarcinapterin(4−)]: CHEBI:59924; formula C35H48N7O19P, charge -4; SMILES C[C@@H]1Nc2nc(N)[nH]c(=O)c2N[C@H]1[C@@H](C)Nc1ccc(C[C@H](O)[C@H](O)[C@H](O)CO[C@H]2O[C@H](COP(=O)([O-])O[C@@H](CCC(=O)[O-])C(=O)N[C@@H](CCC(=O)[O-])C(=O)[O-])[C@@H](O)[C@H]2O)cc1
- methyl-coenzyme M [methyl-CoM(1−)]: CHEBI:58286; formula C3H7O3S2, charge -1; SMILES CSCCS(=O)(=O)[O-]
- 2 x Na(+) [sodium(1+)] (outside): CHEBI:29101; formula Na, charge 1; SMILES [Na+]
Reaction SMILES (left to right): [H][C@]1([C@@H](C)NC2=CC=C(C[C@H](O)[C@H](O)[C@H](O)CO[C@H]3O[C@H](COP(=O)([O-])O[C@@H](CCC(=O)[O-])C(=O)N[C@@H](CCC(=O)[O-])C(=O)[O-])[C@@H](O)[C@H]3O)C=C2)[C@H](C)NC2=C(C(=O)NC(N)=N2)N1C.O=S(=O)([O-])CCS.[Na+].[Na+]>>[H][C@@]1([C@@H](C)NC2=CC=C(C[C@H](O)[C@H](O)[C@H](O)CO[C@H]3O[C@H](COP(=O)([O-])O[C@@H](CCC(=O)[O-])C(=O)N[C@@H](CCC(=O)[O-])C(=O)[O-])[C@@H](O)[C@H]3O)C=C2)NC2=C(N=C(N)NC2=O)N[C@H]1C.CSCCS(=O)(=O)[O-].[Na+].[Na+]
Status: approved, transport across a membrane, chemically balanced.
Cross-references: KEGG R12291; MetaCyc RXN-23967

Literature: PMID:37347168, PMID:9782487
